Elp6 mouse PMID:35698786
Organism: Mus musculus
Type: Gene Ontology causal activity model

Activities:
1. activity of Elp6 [mutant phenotype: PMID 35698786]
   is causally upstream of or within neurogenesis [mutant phenotype: PMID 35698786]
2. activity of Elp6 [mutant phenotype: PMID 35698786]
   is causally upstream of or within translational elongation [mutant phenotype: PMID 35698786]
3. activity of Elp6 [mutant phenotype: PMID 35698786]
   is causally upstream of or within regulation of protein complex stability [mutant phenotype: PMID 35698786]
4. activity of Elp6 [mutant phenotype: PMID 35698786]
   is causally upstream of or within motor behavior [mutant phenotype: PMID 35698786]
5. activity of Elp6 [mutant phenotype: PMID 35698786]
   is causally upstream of or within neuromuscular process controlling balance [mutant phenotype: PMID 35698786]
6. activity of Elp6 [mutant phenotype: PMID 35698786]
   is causally upstream of or within walking behavior [mutant phenotype: PMID 35698786]
7. activity of Elp6 [mutant phenotype: PMID 35698786]
   is causally upstream of or within neuromuscular process [mutant phenotype: PMID 35698786]
8. activity of Elp6 [mutant phenotype: PMID 35698786]
   is causally upstream of or within hippocampus development [mutant phenotype: PMID 35698786]

Gene products: Elp6